# PsrA regulon

Organism: Shewanella halifaxensis HAW-EB4
Source: RegPrecise 3
Regulator type: Transcription factor
Regulation mode: repressor
Size: 24 genes in 17 operons
Method: comparative genomics reconstruction; positions are relative to the first gene's start codon

Regulated operons:
Operon acdH
  Site: TTTGAAACAACTGTTTAAAT at -40 (score 5.7)
  acdH (Shal_2054): acyl-CoA dehydrogenase family protein
Operon SO2935
  Site: TTTAAAACAGCTGTTTATCA at -73 (score 4.9)
  SO2935 (Shal_2614): oxidoreductase, short-chain dehydrogenase/reductase family
Operon echH
  Site: GGTTAAACAGTTGTTTGAAT at -79 (score 5.2)
  echH (Shal_3661): enoyl-CoA hydratase/isomerase family protein
Operon SO0080
  Site: AATTAAACAGCTGTTTAAAC at -47 (score 5.6)
  SO0080 (Shal_0066): thioesterase superfamily protein
Operon SO0881-SO0882
  Site: ATTAAAACGTATGTTTAATT at -146 (score 5.9)
  SO0881 (Shal_3598): conserved hypothetical protein
  SO0882 (Shal_3597): oxidoreductase, GMC family
Operon fadE3
  Site: ATCCAAACAAGCGTTTAAAT at -98 (score 5.7)
  fadE3 (Shal_1266): acyl-CoA dehydrogenase
Operon sdhC-sdhD-sdhA-sdhB
  Site: ATTTAAATAAGCGTTTAAAT at -350 (score 5.7)
  sdhC (Shal_2493): succinate dehydrogenase, cytochrome b556 subunit
  sdhD (Shal_2492): succinate dehydrogenase subunit D
  sdhA (Shal_2491): succinate dehydrogenase, flavoprotein subunit
  sdhB (Shal_2490): succinate dehydrogenase, iron-sulfur protein
Operon etfD
  Site: ATTAAAACACCCGTTTATAG at -79 (score 5.1)
  etfD (Shal_0121): electron-transferring-flavoprotein dehydrogenase
Operon fadI-fadJ
  Site: AAACAAACAAGTGTTTAAAA at -151 (score 5.4)
  fadI (Shal_2671): fatty oxidation complex, beta subunit
  fadJ (Shal_2670): fatty oxidation complex, alpha subunit
Operon fadE2
  Site: ATTTAAACATTTGTTTAATT at -154 (score 6)
  fadE2 (Shal_1890): oxidoreductase, acyl-CoA dehydrogenase family
Operon fadH
  Sites: ATTGAATCACTTGTTTAAAA at -31 (score 5); TTTAAAAAGGATGTTTGAAT at -18 (score 5.4)
  fadH (Shal_2030): NADP-dependent 2,4-dienoyl-CoA reductase
Operon fadD2
  Site: gTcTAAACAGCTGTTTgAcT at -62 (score 4.8)
  fadD2 (Shal_3395): long-chain-fatty-acid--CoA ligase
Operon fadB-fadA
  Site: AACCAAACGACCGTTTAAAT at -168 (score 5.5)
  fadB (Shal_0016): fatty oxidation complex, alpha subunit
  fadA (Shal_0015): fatty oxidation complex, beta subunit
Operon fadD1
  Site: ATTTAAACGCTCGTATGATT at -136 (score 5.5)
  fadD1 (Shal_1832): long-chain-fatty-acid--CoA ligase
Operon aceB
  Site: GTTTAAACGGTTGTTTGAAT at -592 (score 5.6)
  aceB (Shal_1352): malate synthase A
Operon psrA-fadE1
  Site: ATTTAAACGAGTGTTTAAAA at -25 (score 5.9)
  psrA (Shal_1945): fatty acid degradation transcriptional regulator, TetR family
  fadE1 (Shal_1946): oxidoreductase, acyl-CoA dehydrogenase family
Operon gltA
  Site: ATTTAAACGCTTATTTAAAT at -101 (score 5.7)
  gltA (Shal_2494): citrate synthase

Biological process: Fatty acid degradation
Effector: Oleate
Regulator family: TetR
Regulator locus tag: Shal_1945
Regulog: PsrA - Shewanellaceae
